CRABP2
Type: protein
Organism: Homo sapiens
Identifier: P29373
Protein name: Cellular retinoic acid-binding protein 2

Curated causal relations that act on it:
- PBRM1 (Protein polybromo-1) increases the expression of CRABP2 by transcriptional regulation (indirect).
  Evidence (PMID 15601824; Homo sapiens): We found that baf180 deficiency leads to a decreased expression of select target genes, such as s100a13 and ra targets rar_2 and crabpii in heart tissues.
- TFAP2A (Transcription factor AP-2-alpha) increases the expression of CRABP2 by transcriptional regulation (indirect).
  Evidence (PMID 17187826; Homo sapiens, HMEC-1 cell): Comparative cDNA microarray hybridization identified a set of genes induced by overexpression of AP2alpha and AP2gamma in HMECs. The up-regulation of cellular retinoic acid-binding protein 2 (CRABPII), EST-1, and ECM1 was induced by overexpression of AP2alpha, AP2gamma, or a chimeric AP2 factor in which the activation domain of AP2alpha was replaced by the activation domain of herpesvirus VP16.
- TFAP2C (Transcription factor AP-2 gamma) increases the expression of CRABP2 by transcriptional regulation (indirect).
  Evidence (PMID 17187826; Homo sapiens, HMEC-1 cell): Comparative cDNA microarray hybridization identified a set of genes induced by overexpression of AP2alpha and AP2gamma in HMECs. The up-regulation of cellular retinoic acid-binding protein 2 (CRABPII), EST-1, and ECM1 was induced by overexpression of AP2alpha, AP2gamma, or a chimeric AP2 factor in which the activation domain of AP2alpha was replaced by the activation domain of herpesvirus VP16.